An ancient role for nitric oxide in regulating the animal pelagobenthic life cycle: evidence from a marine sponge
An ancient role for nitric oxide in regulating the animal pelagobenthic life cycle: evidence from a marine sponge. Nobuo Ueda, et al. Sci Rep. 2016;6:37546. PMC5118744, F7

(A,B) A schematic summarising the potential role of nitric oxide in larval settlement of Amphimedon queenslandica. (A) The competent A. queenslandica larva settles onto a coralline alga, anterior side touching the substratum. (B) A close-up of the boxed anterior region shown in (A). Exogenous signals associated with the algal surface activate a calcium signalling in flask cells (fc), which in turn signals to the surrounding cellular environment via membrane bound (e.g. Notch-Delta signalling or locally diffusible signals (dashed arrows). In A. queenslandica, this includes columnar epithelial and globular cells (gc), which express high levels of AqNOS (brown). These cells are induced to release NO (arrows) at a rate to induce morphogenetic and physiological changes in other larval cells, including other NOS-expressing cells (brown), leading to larval settlement and the initiation of metamorphosis. MAPK signalling is also required for A. queenslandica settlement and metamorphosis (not shown). (C) A general model for nitric oxide signalling in induction of larval settlement and metamorphosis. Receptor-activated calcium signalling occurs in sensory cells upon contact with an inductive exogenous cue, resulting in the release of a signalling ligand. This is detected by NOS-expressing cells, possibly by calcium-calmodulin binding to NOS, activating the synthesis of NO. The NO signal can induce cellular changes, including by binding to its receptor soluble guanylyl cyclase (sGC) and S-nitrosylation of members of the Ras-GTPase super family; these may result in the activation of the MAPK/ERK signalling pathway. In bilaterian larvae where NO inhibits or represses the settlement and metamorphosis, a different model of NO and NOS regulation is required. icm, inner cell mass.
